Glucobrassicin + [Reduced NADPH---hemoprotein reductase] + Oxygen <=> 4-Hydroxyglucobrassicin + [Oxidized NADPH---hemoprotein reductase] + H2O
KEGG reaction R13771

[Equation]
Glucobrassicin + [Reduced NADPH---hemoprotein reductase] + Oxygen <=> 4-Hydroxyglucobrassicin + [Oxidized NADPH---hemoprotein reductase] + H2O
